Possible Homo sapiens genes, matched automatically to the figure's text: CDC6, CDC25A, PIGS, IGFBP3

Caption: Model for the central role of the E2F transcription factors in cell proliferation and apoptosis. The stimulation of resting cells with growth factors results in the induction of a signal cascade leading to the phosphorylation of the retinoblastoma protein (pRB) by D-type cyclins in association with CDK4 or CDK6, as well as the activation of the E2F transcription factors. The E2F transcription factors are essential for controlling several genes whose products are required for DNA replication, cell cycle progression, and/or growth. Deregulation of E2F activity as a result of upstream mutations in the pathway leads to premature entry into S phase of the cell cycle and—depending on the genetic status of the cell—to hyperproliferation or apoptosis. E2F-induced apoptosis occurs via p53-dependent and -independent pathways. One of the connections between the pRB and p53 pathways is provided by ARF, and the transactivation of ARF by the E2Fs may be involved in p53-dependent apoptosis. Presently we do not know which gene products are implicated in p53-independent E2F-induced apoptosis. PIGs, p53-induced genes; IGF-BP3, insulin growth factor-binding protein 3.
Paper: CDC25A Phosphatase Is a Target of E2F and Is Required for Efficient E2F-Induced S Phase. Elena Vigo, et al. Mol Cell Biol. 1999 Sep;19(9):6379-6395. PMC84608, F12
Pathway figure: The central role of the E2F transcription factors in cell proliferation and apoptosis
